SPAG1
Type: protein
Organism: Homo sapiens
Identifier: Q07617
Protein name: Sperm-associated antigen 1

Curated causal relations that act on it:
1. PRKCA (Protein kinase C alpha type) acts, with unknown effect, on SPAG1 by phosphorylation at Ser326 (VERDLKNsEAASETQ).
  Evidence (PMID 11517287; in vitro): In-vitro incubation with [_-32P]ATP showed that HSD-3.8 protein can be phosphorylated by PKC. The phosphate is probably linked to the serine residue presenting the sequence X LysXX SerX.